1-Alkenyl-glycerol (cpd37175) in ModelSEED biochemistry

formula C5H9O3R, charge 0; SMILES */C=C/OC[C@@H](O)CO

Synonyms: a 1-O-(alk-1-enyl)-sn-glycerol; a 1-O-(alk-1-enyl)glycerol; a 1-O-alk-1-enyl-glycerol; a 1-alk-1-enyl-sn-glycerol; a 1-alkenyl-sn-glycerol; a 1-alkenylglycerol

MetaCyc 1-Alkenyl-glycerol

Formed in:
- H2O + 1-Alkenylglycerophosphocholine <=> H+ + Phosphocholine + 1-Alkenyl-glycerol (rxn43999)
- H2O + 1-Alkenylglycerophosphoethanolamines <=> H+ + Phosphoethanolamine + 1-Alkenyl-glycerol (rxn45936)